alpha-D-Man-(1->2)-alpha-D-Man-(1->2)-[alpha-D-Man-(1->3)-alpha-D-Man-(1->3)-alpha-D-Man-(1->2)-alpha-D-Man-(1->2)]n-alpha-D-Man-(1->3)-alpha-D-Man-(1->3)-alpha-D-Man-(1->3)-alpha-D-GlcNAc-diphospho-ditrans,octacis-undecaprenol (cpd32462) in ModelSEED biochemistry

formula C165H273NO98P2R, charge -2; SMILES CC(=O)N[C@H]1[C@@H](OP(=O)([O-])OP(=O)([O-])OC/C=C(/C)CC/C=C(/C)CC/C=C(/C)CC/C=C(/C)CC/C=C(/C)CC/C=C(/C)CC/C=C(/C)CC/C=C(/C)CC/C=C(\C)CC/C=C(\C)CCC=C(C)C)O[C@H](CO)[C@@H](O)[C@@H]1O[C@H]1O[C@H](CO)[C@@H](O)[C@H](O[C@H]2O[C@H](CO)[C@@H](O)[C@H](O[C@H]3O[C@H](CO)[C@@H](O)[C@H](O)[C@@H]3O[C@H]3O[C@H](CO)[C@@H](O)[C@H](O)[C@@H]3O[C@H]3O[C@H](CO)[C@@H](O)[C@H](O[C@H]4O[C@H](CO)[C@@H](O)[C@H](O[C@H]5O[C@H](CO)[C@@H](O)[C@H](O)[C@@H]5O[C@H]5O[C@H](CO)[C@@H](O)[C@H](O)[C@@H]5O[C@H]5O[C@H](CO)[C@@H](O)[C@H](O[C@H]6O[C@H](CO)[C@@H](O)[C@H](O[C@H]7O[C@H](CO)[C@@H](O)[C@H](O)[C@@H]7O[C@H]7O[C@H](CO)[C@@H](O)[C@H](O)[C@@H]7O[C@H]7O[C@H](CO)[C@@H](O)[C@H](O[C@H]8O[C@H](CO)[C@@H](O)[C@H](O[C@H]9O[C@H](CO)[C@@H](O)[C@H](O)[C@@H]9O*O[C@H]9O[C@H](CO)[C@@H](O)[C@H](O)[C@@H]9O[C@H]9O[C@H](CO)[C@@H](O)[C@H](O)[C@@H]9O)[C@@H]8O)[C@@H]7O)[C@@H]6O)[C@@H]5O)[C@@H]4O)[C@@H]3O)[C@@H]2O)[C@@H]1O

Synonyms: alpha-D-Man-(1->2)-alpha-D-Man-(1->2)-[alpha-D-Man-(1->3)-alpha-D-Man-(1->3)-alpha-D-Man-(1->2)-alpha-D-Man-(1->2)]n-alpha-D-Man-(1->3)-alpha-D-Man-(1->3)-alpha-D-Man-(1->3)-alpha-D-GlcNAc-PP-Und

MetaCyc CPD-15547

Formed in:
- 2 GDP-mannose + CPD-20071 <=> 2 GDP + 2 H+ + alpha-D-Man-(1->2)-alpha-D-Man-(1->2)-[alpha-D-Man-(1->3)-alpha-D-Man-(1->3)-alpha-D-Man-(1->2)-alpha-D-Man-(1->2)]n-alpha-D-Man-(1->3)-alpha-D-Man-(1->3)-alpha-D-Man-(1->3)-alpha-D-GlcNAc-diphospho-ditrans,octacis-undecaprenol (rxn43752)
Consumed in:
- ATP + alpha-D-Man-(1->2)-alpha-D-Man-(1->2)-[alpha-D-Man-(1->3)-alpha-D-Man-(1->3)-alpha-D-Man-(1->2)-alpha-D-Man-(1->2)]n-alpha-D-Man-(1->3)-alpha-D-Man-(1->3)-alpha-D-Man-(1->3)-alpha-D-GlcNAc-diphospho-ditrans,octacis-undecaprenol <=> ADP + H+ + 3-O-phospho-alpha-D-Man-(1->2)-alpha-D-Man-(1->2)-alpha-D-Man-(1->3)-alpha-D-Man-(1->3)-[alpha-D-Man-(1->2)-alpha-D-Man-(1->2)-alpha-D-Man-(1->3)-alpha-D-Man-(1->3)]n-alpha-D-Man-(1->3)-alpha-D-Man-(1->3)-alpha-D-GlcNAc-diphospho-ditrans,octacis-undecaprenol (rxn42601, EC 2.7.1.181)